MNXR198242: R07874

Reaction: UDP (MNXM1102128) + Pelargonin (MNXM1371951) + H(+) (MNXM1) = UDP-alpha-D-glucose (MNXM1364019) + Pelargonidin 3-glucoside (MNXM1368464)
Mass and charge balanced.
Compounds:
- UDP (MNXM1102128; chebi:58223), C9H11N2O12P2, charge -3, SMILES O=C1C=CN([C@@H]2O[C@H](COP(=O)([O-])OP(=O)([O-])[O-])[C@@H](O)[C@H]2O)C(=O)N1
- Pelargonin (MNXM1371951; seedM:cpd05630), C27H30O15, charge 0, SMILES O=C1C=C2OC(C3=CC=C(O)C=C3)=C(O[C@@H]3O[C@H](CO)[C@@H](O)[C@H](O)[C@H]3O)C=C2C(O[C@@H]2O[C@H](CO)[C@@H](O)[C@H](O)[C@H]2O)=C1
- H(+) (MNXM1; mnx:PROTON), H, charge 1, SMILES [H+]
- UDP-alpha-D-glucose (MNXM1364019; chebi:58885), C15H22N2O17P2, charge -2, SMILES O=C1C=CN([C@@H]2O[C@H](COP(=O)([O-])OP(=O)([O-])O[C@H]3O[C@H](CO)[C@@H](O)[C@H](O)[C@H]3O)[C@@H](O)[C@H]2O)C(=O)N1
- Pelargonidin 3-glucoside (MNXM1368464; seedM:cpd08919), C21H20O10, charge 0, SMILES O=C1C=C(O)C=C2OC(C3=CC=C(O)C=C3)=C(O[C@@H]3O[C@H](CO)[C@@H](O)[C@H](O)[C@H]3O)C=C12
EC numbers: 2.4.1.-

The same reaction in each source database:
- ModelSEED rxn07664 (R07874; UDP-alpha-D-glucose:pelargonidin-3-O-beta-D-glucoside 5-O-glucosyltransferase): UDP-glucose + Pelargonidin 3-glucoside = UDP + Pelargonin
- ModelSEED rxn24466 (RXN-7828.c): Pelargonidin 3-glucoside + UDP-GLUCOSE = UDP + pelargonidin-3,5-diglucoside
- ModelSEED rxn24467 (RXN-7828.c.metaexp.CPD-12575): UDP-glucose + Pelargonidin 3-glucoside = UDP + pelargonidin-3,5-diglucoside
